Curated chemical-gene interactions, Comparative Toxicogenomics Database
Organism: organism not stated

Interactions in context:
- [SOD2 protein results in increased chemical synthesis of Hydrogen Peroxide] which results in increased oxidation of the compound (PMID 16910777)
- SOD2 protein results in increased oxidation of the compound (PMID 16910777)

Compound: diacetyldichlorofluorescein (MeSH C029569)
